# TRIM35
Organism: Homo sapiens
Identifier: Q9UPQ4
Protein name: E3 ubiquitin-protein ligase TRIM35

Regulation collected from pathway and interaction resources:
1. BIRC6+RPS27A complex activates TRIM35 [SIGNOR; PMID 34199813]
2. BIRC6+UBA52 complex activates TRIM35 [SIGNOR; PMID 34199813]
3. BIRC6+UBB complex activates TRIM35 [SIGNOR; PMID 34199813]
4. BIRC6+UBC complex activates TRIM35 [SIGNOR; PMID 34199813]
5. RPS27A+UBE2A complex activates TRIM35 [SIGNOR; PMID 34199813]
6. RPS27A+UBE2B complex activates TRIM35 [SIGNOR; PMID 34199813]
7. RPS27A+UBE2C complex activates TRIM35 [SIGNOR; PMID 34199813]
8. RPS27A+UBE2D1 complex activates TRIM35 [SIGNOR; PMID 34199813]
9. RPS27A+UBE2D2 complex activates TRIM35 [SIGNOR; PMID 34199813]
10. RPS27A+UBE2D3 complex activates TRIM35 [SIGNOR; PMID 34199813]
11. RPS27A+UBE2D4 complex activates TRIM35 [SIGNOR; PMID 34199813]
12. RPS27A+UBE2E1 complex activates TRIM35 [SIGNOR; PMID 34199813]
13. RPS27A+UBE2E2 complex activates TRIM35 [SIGNOR; PMID 34199813]
14. RPS27A+UBE2E3 complex activates TRIM35 [SIGNOR; PMID 34199813]
15. RPS27A+UBE2G1 complex activates TRIM35 [SIGNOR; PMID 34199813]
16. RPS27A+UBE2G2 complex activates TRIM35 [SIGNOR; PMID 34199813]
17. RPS27A+UBE2H complex activates TRIM35 [SIGNOR; PMID 34199813]
18. RPS27A+UBE2I complex activates TRIM35 [SIGNOR; PMID 34199813]
19. RPS27A+UBE2J1 complex activates TRIM35 [SIGNOR; PMID 34199813]
20. RPS27A+UBE2J2 complex activates TRIM35 [SIGNOR; PMID 34199813]
21. RPS27A+UBE2K complex activates TRIM35 [SIGNOR; PMID 34199813]
22. RPS27A+UBE2L3 complex activates TRIM35 [SIGNOR; PMID 34199813]
23. RPS27A+UBE2L5 complex activates TRIM35 [SIGNOR; PMID 34199813]
24. RPS27A+UBE2L6 complex activates TRIM35 [SIGNOR; PMID 34199813]
25. RPS27A+UBE2M complex activates TRIM35 [SIGNOR; PMID 34199813]
26. RPS27A+UBE2N complex activates TRIM35 [SIGNOR; PMID 34199813]
27. RPS27A+UBE2NL complex activates TRIM35 [SIGNOR; PMID 34199813]
28. RPS27A+UBE2Q1 complex activates TRIM35 [SIGNOR; PMID 34199813]
29. RPS27A+UBE2Q2 complex activates TRIM35 [SIGNOR; PMID 34199813]
30. RPS27A+UBE2R2 complex activates TRIM35 [SIGNOR; PMID 34199813]
31. RPS27A+UBE2S complex activates TRIM35 [SIGNOR; PMID 34199813]
32. RPS27A+UBE2T complex activates TRIM35 [SIGNOR; PMID 34199813]
33. RPS27A+UBE2U complex activates TRIM35 [SIGNOR; PMID 34199813]
34. RPS27A+UBE2V1 complex activates TRIM35 [SIGNOR; PMID 34199813]
35. RPS27A+UBE2V2 complex activates TRIM35 [SIGNOR; PMID 34199813]
36. RPS27A+UBE2W complex activates TRIM35 [SIGNOR; PMID 34199813]
37. RPS27A+UBE2Z complex activates TRIM35 [SIGNOR; PMID 34199813]
38. UBA52+UBE2A complex activates TRIM35 [SIGNOR; PMID 34199813]
39. UBA52+UBE2B complex activates TRIM35 [SIGNOR; PMID 34199813]
40. UBA52+UBE2C complex activates TRIM35 [SIGNOR; PMID 34199813]
41. UBA52+UBE2D1 complex activates TRIM35 [SIGNOR; PMID 34199813]
42. UBA52+UBE2D2 complex activates TRIM35 [SIGNOR; PMID 34199813]
43. UBA52+UBE2D3 complex activates TRIM35 [SIGNOR; PMID 34199813]
44. UBA52+UBE2D4 complex activates TRIM35 [SIGNOR; PMID 34199813]
45. UBA52+UBE2E1 complex activates TRIM35 [SIGNOR; PMID 34199813]
46. UBA52+UBE2E2 complex activates TRIM35 [SIGNOR; PMID 34199813]
47. UBA52+UBE2E3 complex activates TRIM35 [SIGNOR; PMID 34199813]
48. UBA52+UBE2G1 complex activates TRIM35 [SIGNOR; PMID 34199813]
49. UBA52+UBE2G2 complex activates TRIM35 [SIGNOR; PMID 34199813]
50. UBA52+UBE2H complex activates TRIM35 [SIGNOR; PMID 34199813]
51. UBA52+UBE2I complex activates TRIM35 [SIGNOR; PMID 34199813]
52. UBA52+UBE2J1 complex activates TRIM35 [SIGNOR; PMID 34199813]
53. UBA52+UBE2J2 complex activates TRIM35 [SIGNOR; PMID 34199813]
54. UBA52+UBE2K complex activates TRIM35 [SIGNOR; PMID 34199813]
55. UBA52+UBE2L3 complex activates TRIM35 [SIGNOR; PMID 34199813]
56. UBA52+UBE2L5 complex activates TRIM35 [SIGNOR; PMID 34199813]
57. UBA52+UBE2L6 complex activates TRIM35 [SIGNOR; PMID 34199813]
58. UBA52+UBE2M complex activates TRIM35 [SIGNOR; PMID 34199813]
59. UBA52+UBE2N complex activates TRIM35 [SIGNOR; PMID 34199813]
60. UBA52+UBE2NL complex activates TRIM35 [SIGNOR; PMID 34199813]
61. UBA52+UBE2Q1 complex activates TRIM35 [SIGNOR; PMID 34199813]
62. UBA52+UBE2Q2 complex activates TRIM35 [SIGNOR; PMID 34199813]
63. UBA52+UBE2R2 complex activates TRIM35 [SIGNOR; PMID 34199813]
64. UBA52+UBE2S complex activates TRIM35 [SIGNOR; PMID 34199813]
65. UBA52+UBE2T complex activates TRIM35 [SIGNOR; PMID 34199813]
66. UBA52+UBE2U complex activates TRIM35 [SIGNOR; PMID 34199813]
67. UBA52+UBE2V1 complex activates TRIM35 [SIGNOR; PMID 34199813]
68. UBA52+UBE2V2 complex activates TRIM35 [SIGNOR; PMID 34199813]
69. UBA52+UBE2W complex activates TRIM35 [SIGNOR; PMID 34199813]
70. UBA52+UBE2Z complex activates TRIM35 [SIGNOR; PMID 34199813]
71. UBB+UBE2A complex activates TRIM35 [SIGNOR; PMID 34199813]
72. UBB+UBE2B complex activates TRIM35 [SIGNOR; PMID 34199813]
73. UBB+UBE2C complex activates TRIM35 [SIGNOR; PMID 34199813]
74. UBB+UBE2D1 complex activates TRIM35 [SIGNOR; PMID 34199813]
75. UBB+UBE2D2 complex activates TRIM35 [SIGNOR; PMID 34199813]
76. UBB+UBE2D3 complex activates TRIM35 [SIGNOR; PMID 34199813]
77. UBB+UBE2D4 complex activates TRIM35 [SIGNOR; PMID 34199813]
78. UBB+UBE2E1 complex activates TRIM35 [SIGNOR; PMID 34199813]
79. UBB+UBE2E2 complex activates TRIM35 [SIGNOR; PMID 34199813]
80. UBB+UBE2E3 complex activates TRIM35 [SIGNOR; PMID 34199813]
81. UBB+UBE2G1 complex activates TRIM35 [SIGNOR; PMID 34199813]
82. UBB+UBE2G2 complex activates TRIM35 [SIGNOR; PMID 34199813]
83. UBB+UBE2H complex activates TRIM35 [SIGNOR; PMID 34199813]
84. UBB+UBE2I complex activates TRIM35 [SIGNOR; PMID 34199813]
85. UBB+UBE2J1 complex activates TRIM35 [SIGNOR; PMID 34199813]
86. UBB+UBE2J2 complex activates TRIM35 [SIGNOR; PMID 34199813]
87. UBB+UBE2K complex activates TRIM35 [SIGNOR; PMID 34199813]
88. UBB+UBE2L3 complex activates TRIM35 [SIGNOR; PMID 34199813]
89. UBB+UBE2L5 complex activates TRIM35 [SIGNOR; PMID 34199813]
90. UBB+UBE2L6 complex activates TRIM35 [SIGNOR; PMID 34199813]
91. UBB+UBE2M complex activates TRIM35 [SIGNOR; PMID 34199813]
92. UBB+UBE2N complex activates TRIM35 [SIGNOR; PMID 34199813]
93. UBB+UBE2NL complex activates TRIM35 [SIGNOR; PMID 34199813]
94. UBB+UBE2Q1 complex activates TRIM35 [SIGNOR; PMID 34199813]
95. UBB+UBE2Q2 complex activates TRIM35 [SIGNOR; PMID 34199813]
96. UBB+UBE2R2 complex activates TRIM35 [SIGNOR; PMID 34199813]
97. UBB+UBE2S complex activates TRIM35 [SIGNOR; PMID 34199813]
98. UBB+UBE2T complex activates TRIM35 [SIGNOR; PMID 34199813]
99. UBB+UBE2U complex activates TRIM35 [SIGNOR; PMID 34199813]
100. UBB+UBE2V1 complex activates TRIM35 [SIGNOR; PMID 34199813]
101. UBB+UBE2V2 complex activates TRIM35 [SIGNOR; PMID 34199813]
102. UBB+UBE2W complex activates TRIM35 [SIGNOR; PMID 34199813]
103. UBB+UBE2Z complex activates TRIM35 [SIGNOR; PMID 34199813]
104. UBC+UBE2A complex activates TRIM35 [SIGNOR; PMID 34199813]
105. UBC+UBE2B complex activates TRIM35 [SIGNOR; PMID 34199813]
106. UBC+UBE2C complex activates TRIM35 [SIGNOR; PMID 34199813]
107. UBC+UBE2D1 complex activates TRIM35 [SIGNOR; PMID 34199813]
108. UBC+UBE2D2 complex activates TRIM35 [SIGNOR; PMID 34199813]
109. UBC+UBE2D3 complex activates TRIM35 [SIGNOR; PMID 34199813]
110. UBC+UBE2D4 complex activates TRIM35 [SIGNOR; PMID 34199813]
111. UBC+UBE2E1 complex activates TRIM35 [SIGNOR; PMID 34199813]
112. UBC+UBE2E2 complex activates TRIM35 [SIGNOR; PMID 34199813]
113. UBC+UBE2E3 complex activates TRIM35 [SIGNOR; PMID 34199813]
114. UBC+UBE2G1 complex activates TRIM35 [SIGNOR; PMID 34199813]
115. UBC+UBE2G2 complex activates TRIM35 [SIGNOR; PMID 34199813]
116. UBC+UBE2H complex activates TRIM35 [SIGNOR; PMID 34199813]
117. UBC+UBE2I complex activates TRIM35 [SIGNOR; PMID 34199813]
118. UBC+UBE2J1 complex activates TRIM35 [SIGNOR; PMID 34199813]
119. UBC+UBE2J2 complex activates TRIM35 [SIGNOR; PMID 34199813]
120. UBC+UBE2K complex activates TRIM35 [SIGNOR; PMID 34199813]
121. UBC+UBE2L3 complex activates TRIM35 [SIGNOR; PMID 34199813]
122. UBC+UBE2L5 complex activates TRIM35 [SIGNOR; PMID 34199813]
123. UBC+UBE2L6 complex activates TRIM35 [SIGNOR; PMID 34199813]
124. UBC+UBE2M complex activates TRIM35 [SIGNOR; PMID 34199813]
125. UBC+UBE2N complex activates TRIM35 [SIGNOR; PMID 34199813]
126. UBC+UBE2NL complex activates TRIM35 [SIGNOR; PMID 34199813]
127. UBC+UBE2Q1 complex activates TRIM35 [SIGNOR; PMID 34199813]
128. UBC+UBE2Q2 complex activates TRIM35 [SIGNOR; PMID 34199813]
129. UBC+UBE2R2 complex activates TRIM35 [SIGNOR; PMID 34199813]
130. UBC+UBE2S complex activates TRIM35 [SIGNOR; PMID 34199813]
131. UBC+UBE2T complex activates TRIM35 [SIGNOR; PMID 34199813]
132. UBC+UBE2U complex activates TRIM35 [SIGNOR; PMID 34199813]
133. UBC+UBE2V1 complex activates TRIM35 [SIGNOR; PMID 34199813]
134. UBC+UBE2V2 complex activates TRIM35 [SIGNOR; PMID 34199813]
135. UBC+UBE2W complex activates TRIM35 [SIGNOR; PMID 34199813]
136. UBC+UBE2Z complex activates TRIM35 [SIGNOR; PMID 34199813]

Intercellular roles and location: intracellular